Pathway figure: Protective Effects of Gintonin on Reactive Oxygen Species-Induced HT22 Cell Damages: Involvement of LPA1 Receptor-BDNF-AKT Signaling Pathway
Paper: Protective Effects of Gintonin on Reactive Oxygen Species-Induced HT22 Cell Damages: Involvement of LPA1 Receptor-BDNF-AKT Signaling Pathway. Yeon-Jin Cho, et al. Molecules. 2021 Jul;26(14):4138. PMC8303475, F7
Possible Homo sapiens genes, matched automatically to the figure's text: ATP8A2, LPAR1, BDNF, BDNF-AS, HSPG2, PLCE1, PLCZ1, PLCB1, PLCB2, PLCB3, PLCB4, PLCD1, PLCD3, PLCD4, PLCG1, PLCG2, GNAO1, GNAI1, GNAI2, GNAI3, GNAT1, GNAT2, GNAT3, GNAZ, GNAS, GNAL, GNAQ, GNA11, GNA14, GNA15, GNA12, GNA13, NTRK2, AKT1, AKT2, AKT3

Caption: Schematic diagram of gintonin-mediated neuroprotective activity via LPA1 receptor activation under insults of oxidative stressor, IAA, in HT22 cells. Gintonin reduces reactive oxygen species (ROS) levels produced by IAA and has neuroprotective effects via LPA1 receptor-BDNF-TrkB-Akt signaling pathway.
